hsa-miR-503-3p
Organism: Homo sapiens
Identifier: MIMAT0022925

Regulation collected from pathway and interaction resources:
1. CEBPB (CCAAT/enhancer-binding protein beta) represses transcription of hsa-miR-503-3p [TransmiR; PMID 23724129]
2. HDAC1 (Histone deacetylase 1) represses transcription of hsa-miR-503-3p [TransmiR; PMID 23724129]
3. HDAC2 (Histone deacetylase 2) represses transcription of hsa-miR-503-3p [TransmiR; PMID 23724129]
4. LAMTOR5 (Ragulator complex protein LAMTOR5) represses transcription of hsa-miR-503-3p [TransmiR; PMID 24464787]
5. MEF2A (Myocyte-specific enhancer factor 2A) induces transcription of hsa-miR-503-3p [TransmiR; PMID 25336633]
6. MEF2C (Myocyte-specific enhancer factor 2C) induces transcription of hsa-miR-503-3p [TransmiR; PMID 25336633]
7. NFKB1 (Nuclear factor NF-kappa-B p105 subunit) represses transcription of hsa-miR-503-3p [TransmiR; PMID 23724129]
8. RELA (Transcription factor p65) induces transcription of hsa-miR-503-3p [TransmiR; PMID 26268439]
9. SIRT1 (NAD-dependent protein deacetylase sirtuin-1) represses transcription of hsa-miR-503-3p [TransmiR; PMID 23724129]
10. SMAD3 (SMAD family member 3) induces transcription of hsa-miR-503-3p [TransmiR; PMID 24636986]
11. SMAD4 (SMAD family member 4) induces transcription of hsa-miR-503-3p [TransmiR; PMID 24636986]
12. TGFB1 (Transforming growth factor beta-1 proprotein) induces transcription of hsa-miR-503-3p [TransmiR; PMID 25266660]